# malonyl-CoA:17,18-epoxy-17-hydroxycur-19-ene N-malonyltransferase
KEGG reaction R13334

Equation
Wieland-Gumlich aldehyde + Malonyl-CoA <=> Prestrychnine + CoA

Compounds
CoA (C00010, C21H36N7O16P3S)
Malonyl-CoA (C00083, C24H38N7O19P3S)
Wieland-Gumlich aldehyde (C22925)
Prestrychnine (C22927, C22H24N2O5)

Enzymes
17,18-epoxy-17-hydroxycur-19-ene N-malonyltransferase (EC 2.3.1.325)

Orthologs
17,18-epoxy-17-hydroxycur-19-ene N-malonyltransferase (AT, K27784)
